Reaction: H2O + Ala-Pro-7-amido-4-methylcoumarin <-> Ala-Pro + 7-Amino-4-methylcoumarin (SABIO-RK)

Homo sapiens: dipeptidyl-peptidase IV (EC 3.4.14.5), DPP8 (Q6V1X1). Source: Cloning and characterization of dipeptidyl peptidase 10, a new member of an emerging subgroup of serine proteases (PMID 12662155).
  Ala-Pro-7-amido-4-methylcoumarin + H2O => 7-Amino-4-methylcoumarin + Ala-Pro; rate law Michaelis-Menten; recombinant; pH 8, 37 °C; concentration(unknown compound) 0.05 mg/ml, concentration(Ala-Pro-7-amido-4-methylcoumarin) 1.56e-05 to 0.002 M, Km(Ala-Pro-7-amido-4-methylcoumarin) 0.000208 M
  Ala-Pro-7-amido-4-methylcoumarin + H2O => Ala-Pro + 7-Amino-4-methylcoumarin; rate law Michaelis-Menten; recombinant; pH 8, 37 °C; Km(Ala-Pro-7-amido-4-methylcoumarin) 0.000161 M, concentration(unknown compound) 0.05 mg/ml, concentration(Ala-Pro-7-amido-4-methylcoumarin) 1.56e-05 to 0.002 M